Class: catalytic receptor

Members:
- Guanylyl cyclase-A: NPR1 (natriuretic peptide receptor 1)
- Guanylyl cyclase-B: NPR2 (natriuretic peptide receptor 2)
- Guanylyl cyclase-C: GUCY2C (guanylate cyclase 2C)
- natriuretic peptide receptor 3: NPR3 (natriuretic peptide receptor 3)
- Guanylyl cyclase-D
- Guanylyl cyclase-E: GUCY2D (guanylate cyclase 2D, retinal)
- Guanylyl cyclase-F: GUCY2F (guanylate cyclase 2F, retinal)
- Guanylyl cyclase-G: GUCY2GP (guanylate cyclase 2G, pseudogene)

Target family: Transmembrane guanylyl cyclases